Ortholog: serine protease 42/43/44
KEGG ortholog K27622
Symbol: PRSS42_43_44

Functional classification
* KEGG Orthology (KO) > Brite Hierarchies > Protein families: signaling and cellular processes > Cilium and associated proteins
* Cilium and associated proteins > Motile cilia and associated proteins > Sperm associated proteins

Genes in model organisms
* Mus musculus (house mouse): Prss42, Prss43, Prss44
* Rattus norvegicus (rat): Prss42, Prss44

References
* Yoneda R et al. Three testis-specific paralogous serine proteases play different roles in murine spermatogenesis and are involved in germ cell survival during meiosis. Biol Reprod 88:118 (2013) PMID:23536369
